Curated chemical-gene interactions, Comparative Toxicogenomics Database
Organism: Bos taurus

The compound results in decreased expression of mRNA:
- FASN, INSIG1, LPL, SREBF1, THRSP (PMID 16988111)

The compound results in decreased activity of protein:
- SREBF1 (PMID 16988111)

Interactions in context:
- the compound inhibits the reaction [lipopolysaccharide, Escherichia coli O111 B4 results in increased expression of TNF protein] (PMID 21798687)

Compound: trans-10,cis-12-conjugated linoleic acid (MeSH C496197)
